MNXR166802: vitamin D 25-hydroxylase

Reaction: reduced [NADPH--hemoprotein reductase] + calciol + O2 = oxidized [NADPH--hemoprotein reductase] + calcidiol + H2O
Not balanced or not checked.
EC numbers: 1.14.14.24 (vitamin D 25-hydroxylase)

The same reaction in each source database:
- Rhea 32903: calciol + reduced [NADPH--hemoprotein reductase] + O2 = calcidiol + oxidized [NADPH--hemoprotein reductase] + H2O + H(+)
